MED18 (mediator complex subunit 18)
Signalling relations curated in SPIKE. Organism: Homo sapiens.

- Interacts with: MED9 (Y2H) [PMID 17145710]; MED29 (Y2H) [PMID 17145710]; MED26 (Y2H) [PMID 17145710]; MED18 (IP) [PMID 12584197]; MED18 (IP) [PMID 12584197]; MED10 (Y2H) [PMID 17145710]; CDK19 (Y2H) [PMID 17145710]; MED19 (Y2H) [PMID 17145710]; MED14 (Y2H) [PMID 17145710]